Curated chemical-gene interactions, Comparative Toxicogenomics Database
Organism: Mus musculus

The compound results in decreased expression of mRNA:
- Aak1, Abca8a, Abcb4, Abcc9, Ablim3, Acacb, Acta1, Actc1, Actn2, Adam19, Adamts14, Adamts2, Adamts7, Adamtsl4, Adamtsl5, Adcy5, Adgrd1, Adnp, Adra1b, Adss1, Ak1, Alas2, Alox5, Angptl2, Ank, Ank2, Ankrd1, Ankrd23, Antxr2, Apbb1, Aplnr, Apobec2, Arhgap9, Arhgef6, Art3, Art4, Asb11, Asb15, Asb2, Atf3, Atp1a2, Atp2a2, Azgp1, Bambi, Bcl6b, Bhlhb9, Bhlhe41, Bzw2, C1qtnf6, C1qtnf9, Cacna1c, Cacna2d1, Cacnb2, Calr3, Camk2a, Camk2b, Camta1, Cand2, Cap2, Carns1, Ccdc8, Ccdc80, Ccdc9b, Ccl21a, Ccrl2, Cd163, Cd276, Cd83, Cdc42ep3, Cdh13, Cdh2, Cdh5, Cdnf, Cenpa, Ces1g, Cited4, Ckm, Ckmt2, Clasp1, Clec3b, Clip4, Cmss1, Col15a1, Col1a1, Col3a1, Col5a1, Col5a2, Col5a3, Col6a1, Col6a2, Colec11, Coq10a, Corin, Coro6, Cox4i2, Cox6a2, Cox7a1, Cox8b, Cpt1b, Crip2, Crispld2, Csdc2, Csrp3, Cygb, D7Ertd443e, Dact1, Dact3, Dcn, Ddx60, Dennd4b, Des, Dhrs11, Dhrs7, Dmd, Dmpk, Dnajb5, Doc2g, Dok7, Dpt, Dsc2, Dsp, Dtna, Dusp8, Dysf, Ednra, Eef2k, Eepd1, Efr3b, Egln3, Ehbp1l1, Ehd4, Eif4ebp1, Eln, Eml1, Emp2, Eno3, Entrep1, Ephb1, Extl1, F13a1, Fabp3, Fam131a, Fam13c, Fam174b, Fam78a, Fbln1, Fbln2, Fbn1, Fbxl22, Fbxo31 (PMID 36907384)
- Fbxo32, Fgf18, Fgl2, Fhl2, Filip1, Flnc, Fndc1, Fndc5, Frmd6, Fscn1, Fxyd1, Fxyd6, Gask1b, Gata6, Gbp2, Gbp4, Gfod1, Gipc3, Gja1, Glcci1, Gnao1, Gpc1, Gpcpd1, Gpihbp1, Gpr153, Gpr157, Gpsm1, Grb14, Grip2, Gsn, Gypc, Gzmm, H2-Q2, H2-Q4, H2-Q5, H2-Q6, H2-Q7, H6pd, Hacd1, Haus8, Hba-x, Hbb-bs, Hcn2, Heg1, Heyl, Hhatl, Hk2, Homer2, Hopx, Hrc, Hspa12b, Hspb2, Hspb6, Hspb7, Hspb8, Hspg2, Htra3, Ifi211, Ifngr2, Igdcc4, Igfbp6, Iigp1, Inka2, Inpp5a, Insyn1, Ip6k3, Islr, Itga5, Itga9, Itih3, Jam2, Jph1, Jph2, Jpt1, Kcna5, Kcnb1, Kcnh2, Kcnip2, Kcnj11, Kcnj5, Kcnk3, Kdelr3, Klhl23, Lama2, Lama4, Lamb2, Lbh, Lcp1, Ldb3, Lhpp, Lix1l, Lmcd1, Loxl1, Lpl, Lrg1, Lrrc15, Lrrc17, Lrrc20, Lrrc39, Lrrc3b, Lrtm1, Lsp1, Ltbp4, Lum, Lvrn, Lynx1, Lysmd2, Lyve1, Macrod1, Magix, Maob, Map1a, Map3k20, Map7d1, Mapk10, Masp1, Mb, Mdga1, Medag, Meis1, Mettl22, Mfap4, Mfap5, Mgl2, Mical1, Mical2, Mid1ip1, Mmp15, Mmp2, Mn1, Mreg, Msrb3, Mterf2, Mtfp1, Mtss2, Mtus2, Myadm, Mybpc3, Myh6, Myh7, Myl12a, Myl2, Myl3, Mylk3, Myoc, Myom1, Myom2, Myoz2, Myzap, Ndrg2 (PMID 36907384)
- Nebl, Neurl2, Nexn, Nipsnap2, Nol3, Nos2, Notch4, Nr4a1, Nrap, Nt5dc3, Ntn1, Obsl1, Otud1, P4htm, Pacsin3, Palmd, Paqr4, Parm1, Parvb, Pcdh18, Pcdh7, Pcolce2, Pcp4l1, Pde1c, Pde3a, Pde4a, Pde4dip, Pdlim1, Pdlim4, Pdlim5, Perm1, Pf4, Pfkfb1, Pfkm, Pgam2, Pgf, Pgm5, Phf24, Phkg1, Phlda1, Phyhip, Pi16, Pip5k1b, Pkia, Pknox2, Pkp2, Plaat3, Plin5, Pln, Plpp7, Podxl2, Ppm1j, Ppp1r12b, Ppp1r13l, Ppp1r3c, Ppp1r3d, Prelp, Prg4, Prkab2, Prkn, Prrc2b, Prrx1, Prune2, Prxl2b, Psmb10, Ptgds, Ptges3l, Ptgis, Ptp4a3, Ptprm, Pygb, Pygm, Pygo1, Rai2, Ramp1, Rangrf, Rasl2-9, Rbm20, Rbm24, Rbm38, Rcan2, Rcsd1, Reep1, Rftn1, Rgma, Rilpl1, Rnf150, Rnls, Rpl26, Rpl3l, Rps6ka2, Rrad, Rtn2, Rtp4, Ryr2, Saa2, Sacs, Satb1, Scara5, Scgb1c1, Schip1, Serpinb6b, Serpine1, Serpinf1, Sesn1, Sgcb, Sh3bgr, Shld1, Sipa1l2, Slc16a1, Slc25a4, Slc2a4, Slc38a4, Slc41a3, Slc44a2, Slc4a3, Smoc2, Smpx, Smyd1, Smyd2, Snap91, Sorbs1, Sorbs2, Sorcs2, Sparcl1, Spcs2, Speg, Sptb, Srl, Ssc5d, Sspn, St3gal5, St6galnac4, St6galnac6, Stab2, Steap3, Stom, Strip2, Sulf1, Sumo2, Svil, Sybu, Synj2, Synpo2, Synpo2l, Syt7, Tbc1d10c, Tcap, Tcp11l2, Tesc (PMID 36907384)
- Tfpi, Tgfb2, Tgfb3, Tgtp1, Tgtp2, Thbs2, Thrsp, Thy1, Tie1, Tigar, Timp4, Tmem182, Tmem201, Tmem38a, Tmem71, Tmem88, Tmod1, Tmod4, Tmtc1, Tnnc1, Tnni3, Tnnt1, Tnnt2, Tnxb, Tpm1, Tppp3, Trim63, Trmt5, Ttll1, Ttn, Tuba8, Twf2, Ube2ql1, Ugt1a1, Unc45b, Ung, Usp28, Vtn, Vwa7, Vwf, Wfdc1, Wipf3, Wnk2, Xk, Ypel5, Zbtb47, Zeb1, Zfp46 (PMID 36907384)

The compound results in increased expression of mRNA:
- Acot3, Acsl4, Acss3, Adgrf1, Adipoq, Adra2b, Agfg2, Akr1c20, Aldh1a3, Alms1-ps1, Apol6, Arhgap5, Arrb1, Arxes2, Asns, Atp13a4, Ca13, Ca3, Cetn4, Cfd, Cidec, Col24a1, Cpn1, Crybg2, Csnk1g1, Cxcl16, Cyp4a32, Dnase1l2, Elf5, Eps8l1, Eri2, Fam171b, Fanci, Fat2, Fcgbp, Fyb2, H2-DMb1, Hnrnpa3, Iffo2, Igf2bp1, Insc, Irf4, Klhdc7a, Klrg2, Krt19, Krt20, Krt5, Kynu, Lgi2, Lrrc47, Ly6d, Mapk4, Msh5, Myo3a, Myof, Nfat5, Nlrp1a, Npy1r, Nyap1, Olfm2, Pde11a, Pde3b, Pde4d, Phgdh, Pik3c2g, Pknox1, Pla2g4b, Plin1, Pmaip1, Ppp1r36, Prkar2b, Psca, Ptpn5, Pttg1ip, Rap1gap2, Raver1, Retn, Rnf26rt, Rps8-ps2, Rundc3a, Sdf2l1, Slc6a12, Slc6a4, Slc7a12, Slco4a1, Spaca7, Spink6, Sprr1a, Sprr2a1, Sprr2a2, Sprr2a3, Sptssb, Styx, Svop, Taok1, Tasor, Tbl1xr1, Tcf12, Tmem184c, Tmem260, Tmsb15l, Tmt1a, Ugt1a2, Ugt1a6a, Ugt1a6b, Upk1a, Upk2, Upk3a, Wnt4, Zc3h11a, Zmynd15 (PMID 36907384)

The compound affects the expression of mRNA:
- Dpm1 (PMID 36907384)

Effects on cell and tissue processes:
- the compound results in decreased autophagosome, in Kidney (PMID 36907384)
- the compound affects creatinine metabolic process, in Serum (PMID 36907384)
- [the compound affects creatinine metabolic process] which results in increased abundance of Creatinine, in Serum (PMID 36907384)
- the compound results in increased detection of oxidative stress, in Kidney (PMID 36907384)
- [the compound results in increased detection of oxidative stress] which results in increased abundance of Hydrogen Peroxide, in Kidney (PMID 36907384)
- [the compound results in increased detection of oxidative stress] which results in increased abundance of Malondialdehyde, in Kidney (PMID 36907384)
- [the compound results in increased detection of oxidative stress] which results in increased abundance of Superoxides, in Kidney (PMID 36907384)
- the compound results in increased leukocyte migration involved in inflammatory response, in Kidney (PMID 36907384)
- Chlorogenic Acid affects the reaction [[sodium arsenate affects metabolic process] which affects the abundance of the compound], in Intestines (PMID 37797956)
- Quercetin affects the reaction [[sodium arsenate affects metabolic process] which affects the abundance of the compound], in Intestines (PMID 37797956)
- [sodium arsenate affects metabolic process] which affects the abundance of the compound, in Intestines (PMID 37797956)
- the compound results in decreased mitochondrion organization, in Kidney, Mitochondria (PMID 36907384)
- the compound results in increased necrotic cell death, in Kidney (PMID 36907384)
- the compound results in increased superoxide dismutase activity, in Kidney (PMID 36907384)
- the compound affects urate metabolic process, in Serum (PMID 36907384)
- [the compound affects urate metabolic process] which results in increased abundance of Uric Acid, in Serum (PMID 36907384)

Compound: Cantharidin (MeSH D002193)
